Diethylnitrosamine
Drosophila melanogaster, Comparative Toxicogenomics Database, MeSH D004052

Diethylnitrosamine results in increased mutagenesis of gene:
- v (PMID 11600138)
